MNXR115502: repressor LexA

Reaction: cleaved repressor LexA (MNXM16745) = repressor LexA (MNXM21547) + H2O (WATER)
Not balanced or not checked.
EC numbers: 3.4.21.88 (repressor LexA)

The same reaction in each source database:
- MetaCyc 3.4.21.88-RXN: H2O + repressor LexA => cleaved repressor LexA
- ModelSEED rxn48339: H2O + repressor-LexA = Cleaved-Repressor-LexA
